Caption: Principal mechanisms of parathyroid hormone signaling in bone. The Wnt signaling pathway is essential in many biological processes. ERK = extracellular signal‐regulated kinases; MAPK = mitogen‐activated protein kinases; PKA = phosphokinase A; PKC = phosphokinase C; PTH = parathyroid hormone; Wnt = Wingless‐type MMTV integration site family member.
Paper: Influence of Dosing Interval and Administration on the Bone Metabolism, Skeletal Effects, and Clinical Efficacy of Parathyroid Hormone in Treating Osteoporosis: A Narrative Review. Kyoung Min Kim, et al. JBMR Plus. 2017 Aug;1(1):36-45. PMC6124169, F1
Pathway figure: Principal mechanisms of parathyroid hormone signaling in bone
